# Bifunctional purine biosynthesis protein ADE16 (ADE16, YLR028C, UniProt P54113); also called Phosphoribosylaminoimidazolecarboxamide formyltransferase, 5-aminoimidazole-4-carboxamide ribonucleotide formyltransferase, AICAR transformylase, IMP cyclohydrolase, ATIC, IMP synthase, Inosinicase

Organism: Saccharomyces cerevisiae S288C
EC: 2.1.2.3, 3.5.4.10
Location: Cytoplasmic
General function: Involved in IMP cyclohydrolase activity
Specific function: 10-formyltetrahydrofolate + 5-amino-1-(5- phospho-D-ribosyl)imidazole-4-carboxamide = tetrahydrofolate + 5- formamido-1-(5-phospho-D-ribosyl)imidazole-4-carboxamide

## Pathways
Purine metabolism (ec00230)

## Reactions
Inosinic acid + water <=> Phosphoribosyl formamidocarboxamide
5-Amino-1-(5-phospho-D-ribosyl)imidazole-4-carboxamide + N10-Formyl-THF <=> 5,6,7,8-Tetrahydrofolic acid + Phosphoribosyl formamidocarboxamide

## Metabolites
N10-Formyl-THF; Tetrahydrofolic acid; Phosphoribosyl formamidocarboxamide; Inosinic acid; 5,6,7,8-Tetrahydrofolic acid; 10-Formyltetrahydrofolic acid; 5-Amino-1-(5-phospho-D-ribosyl)imidazole-4-carboxamide; water

## Gene Ontology
Function: cyclohydrolase activity; IMP cyclohydrolase activity; transferase activity, transferring one-carbon groups; catalytic activity; methyltransferase activity; transferase activity; glycine hydroxymethyltransferase activity; hydroxymethyl-, formyl- and related transferase activity; hydrolase activity; hydrolase activity, acting on carbon-nitrogen (but not peptide) bonds; hydrolase activity, acting on carbon-nitrogen (but not peptide) bonds, in cyclic amidines; phosphoribosylaminoimidazolecarboxamide formyltransferase activity
Process: nucleoside phosphate metabolic process; nucleotide metabolic process; purine nucleotide metabolic process; purine nucleotide biosynthetic process; purine nucleoside monophosphate biosynthetic process; purine ribonucleoside monophosphate biosynthetic process; IMP biosynthetic process; metabolic process; nitrogen compound metabolic process; cellular nitrogen compound metabolic process; nucleobase, nucleoside, nucleotide and nucleic acid metabolic process; nucleobase, nucleoside and nucleotide metabolic process

## References
PMID 9169871, PMID 14562106